A KEGG ortholog group

[Functional classification]
* KEGG Orthology (KO) > Brite Hierarchies > Protein families: signaling and cellular processes > Domain-containing proteins not elsewhere classified
* Domain-containing proteins not elsewhere classified > Other domain-containing proteins > HEAT repeat domain-containing proteins

This ortholog is maestro heat-like repeat-containing protein family member 1.
KEGG ortholog K24816
Symbol: MROH1, HEATR7A

[Genes in model organisms]
* Homo sapiens (human): MROH1
* Mus musculus (house mouse): Mroh1
* Drosophila melanogaster (fruit fly): c11.1
* Caenorhabditis elegans (nematode): hpo-27
* Arabidopsis thaliana (thale cress): AT2G36810
* Rattus norvegicus (rat): Mroh1
* Danio rerio (zebrafish): mroh1
* Oryza sativa japonica (Japanese rice): 4331613

[References]
* Thomason PA et al. Mroh1, a lysosomal regulator localized by WASH-generated actin. J Cell Sci 130:1785-1795 (2017) doi:10.1242/jcs.197210
